A human disease entry

[Pathogens]
* Sin Nombre virus
* Andes virus
* Bayou virus

This disease is Hantavirus pulmonary syndrome.
KEGG disease H00390
Category: Viral infectious disease

Hantavirus pulmonary syndrome is an often fatal infectious disease caused by orthohantaviruses in the order Bunyavirales of -ssRNA viruses. Rodents have long been considered to be the primary reservoir hosts of hantaviruses. However, recent discoveries have revealed that hantaviruses infect a more diverse range of mammalian hosts, particularly Chiroptera and Soricomorpha.

[Classification]
* Human diseases in ICD-11 classification > 01 Certain infectious or parasitic diseases > Certain zoonotic viral diseases > 1D62  Hantavirus disease
* Genome-based classification of infectious diseases > Viral infections > Infections caused by -ssRNA viruses
* Infectious diseases by law in Japan [br08406.html]
* Specified pathogens by law in Japan [br08416.html]

[Comment]
* At present there are no efficacious vaccines, immunotherapeutics, or antivirals licensed for HPS.

[Cross-references]
* ICD-11: 1D62.1
* MeSH: D018804

[References]
* Macneil A et al. Hantavirus pulmonary syndrome. Virus Res 162:138-47 (2011) doi:10.1016/j.virusres.2011.09.017
* Vinh DC and Embil JM. Hantavirus pulmonary syndrome: a concise clinical review. South Med J 102:620-5 (2009) doi:10.1097/SMJ.0b013e3181a4eeda
* Lednicky JA. Hantaviruses. a short review. Arch Pathol Lab Med 127:30-5 (2003) doi:10.1043/0003-9985(2003)127<30:>2.0.CO;2
* Holmes EC and Zhang YZ. The evolution and emergence of hantaviruses. Curr Opin Virol 10:27-33 (2015) doi:10.1016/j.coviro.2014.12.007
* Bennett SN et al. Reconstructing the evolutionary origins and phylogeography of hantaviruses. Trends Microbiol 22:473-82 (2014) doi:10.1016/j.tim.2014.04.008
